Reaction: H2O + Myristoyl-CoA <-> Coenzyme A + Myristic acid (SABIO-RK)
MetaNetX Reaction: MNXR99129
Rhea Reaction: 40119
MetaCyc Reaction: RXN-9626

Bos taurus: palmitoyl[protein] hydrolase (EC 3.1.2.22), PPT1 (P45478). Source: Molecular cloning and expression of palmitoyl-protein thioesterase (PMID 7916016).
  H2O + Myristoyl-CoA => Coenzyme A + Myristic acid; tissue brain; recombinant; pH 7.6, 37 °C; Vmax 3.167e-08 mol s^-1 g^-1, Km(Myristoyl-CoA) 7.5e-06 M, concentration(unknown compound) 0.0016 to 0.0044 mg/ml
Homo sapiens: palmitoyl-CoA hydrolase (EC 3.1.2.2), ACOT2 (P49753). Source: Analysis of the mouse and human acyl-CoA thioesterase (ACOT) gene clusters shows that convergent, functional evolution results in a reduced number of human peroxisomal ACOTs (PMID 16940157).
  H2O + Myristoyl-CoA => Myristic acid + Coenzyme A; tissue liver; recombinant; pH 7.4; Vmax 1.277e-05 ± 2.583e-06 mol s^-1 g^-1, Km(Myristoyl-CoA) 1.6e-06 M
Homo sapiens: palmitoyl-CoA hydrolase (EC 3.1.2.2), THEM4 (Q5T1C6). Source: The Akt C-terminal modulator protein is an acyl-CoA thioesterase of the Hotdog-Fold family (PMID 19453107).
  Myristoyl-CoA + H2O => Coenzyme A + Myristic acid; rate law Michaelis-Menten; recombinant; pH 7.5, 25 °C; kcat 2.26 ± 0.04 s^-1, kcat/Km(Myristoyl-CoA) 1e+06 M^-1 s^-1, Km(Myristoyl-CoA) 1.17e-06 ± 8e-08 M
  Myristoyl-CoA + H2O => Myristic acid + Coenzyme A
  H2O + Myristoyl-CoA => Coenzyme A + Myristic acid
Homo sapiens: palmitoyl-CoA hydrolase (EC 3.1.2.2), THEM4 (Q5T1C6). Source: Correlation of structure and function in the human hotdog-fold enzyme hTHEM4 (PMID 22871024).
  H2O + Myristoyl-CoA => Myristic acid + Coenzyme A; rate law Michaelis-Menten; recombinant; pH 7.5, 25 °C; kcat/Km(Myristoyl-CoA) 1.7e+06 M^-1 s^-1, kcat 4.2 ± 0.1 s^-1, Km(Myristoyl-CoA) 2.4e-06 ± 1e-07 M
  H2O + Myristoyl-CoA => Myristic acid + Coenzyme A
  H2O + Myristoyl-CoA => Coenzyme A + Myristic acid
  Myristoyl-CoA + H2O => Coenzyme A + Myristic acid
  Myristoyl-CoA + H2O => Myristic acid + Coenzyme A
Homo sapiens: palmitoyl-CoA hydrolase (EC 3.1.2.2), ACOT1 (Q86TX2). Source: Analysis of the mouse and human acyl-CoA thioesterase (ACOT) gene clusters shows that convergent, functional evolution results in a reduced number of human peroxisomal ACOTs (PMID 16940157).
  H2O + Myristoyl-CoA => Myristic acid + Coenzyme A; tissue liver; recombinant; pH 7.4; Vmax 1.52e-05 ± 3.317e-06 mol s^-1 g^-1, Km(Myristoyl-CoA) 2.8e-06 ± 2e-07 M
Homo sapiens: palmitoyl-CoA hydrolase (EC 3.1.2.2), THEM5 (Q8N1Q8). Source: Acyl coenzyme A thioesterase Them5/Acot15 is involved in cardiolipin remodeling and fatty liver development (PMID 22586271).
  Myristoyl-CoA + H2O => Myristic acid + Coenzyme A; tissue liver; rate law Michaelis-Menten; recombinant; pH 7.5, 37 °C; kcat 19.7 s^-1, kcat/Km(Myristoyl-CoA) 2.3e+06 M^-1 s^-1, concentration(Myristoyl-CoA) 1e-06 to 0.0002 M, Km(Myristoyl-CoA) 8.6e-06 M
Homo sapiens: palmitoyl-CoA hydrolase (EC 3.1.2.2), ACOT4 (Q8N9L9). Source: Analysis of the mouse and human acyl-CoA thioesterase (ACOT) gene clusters shows that convergent, functional evolution results in a reduced number of human peroxisomal ACOTs (PMID 16940157).
  H2O + Myristoyl-CoA => Myristic acid + Coenzyme A; tissue liver; recombinant; pH 7.4; Vmax 2.283e-06 mol s^-1 g^-1, Km(Myristoyl-CoA) 3.4e-06 M
Homo sapiens: acyl-CoA hydrolase (EC 3.1.2.20), ACOT13 (Q9NPJ3). Source: The mechanisms of human hotdog-fold thioesterase 2 (hTHEM2) substrate recognition and catalysis illuminated by a structure and function based analysis (PMID 19170545).
  H2O + Myristoyl-CoA => Coenzyme A + Myristic acid; rate law Michaelis-Menten; recombinant; pH 7.5, 25 °C; Km(Myristoyl-CoA) 5e-06 ± 1e-06 M, kcat/Km(Myristoyl-CoA) 4000 M^-1 s^-1, kcat 0.02 ± 0.001 s^-1
  Myristoyl-CoA + H2O => Coenzyme A + Myristic acid; rate law Michaelis-Menten; recombinant; pH 7.5, 37 °C; kcat 0.07 ± 0.001 s^-1, kcat/Km(Myristoyl-CoA) 7700 M^-1 s^-1, Km(Myristoyl-CoA) 9e-06 ± 2e-06 M
Mus musculus: Thiolester hydrolases (EC 3.1.2), Acot13 (Q9CQR4). Source: Thioesterase superfamily member 2 (Them2)/acyl-CoA thioesterase 13 (Acot13): a homotetrameric hotdog fold thioesterase with selectivity for long-chain fatty acyl-CoAs (PMID 19405909).
  Myristoyl-CoA + H2O => Myristic acid + Coenzyme A; rate law Michaelis-Menten; recombinant; pH 7.2, 37 °C; kcat/Km(Myristoyl-CoA) 3100 M^-1 s^-1, kcat 0.047 s^-1, Km(Myristoyl-CoA) 1.55e-05 M, concentration(Myristoyl-CoA) 0 to 0.0001 M, Vmax 7.817e-07 mol s^-1 g^-1
  Myristoyl-CoA + H2O => Myristic acid + Coenzyme A; rate law Michaelis-Menten; recombinant; pH 7.2, 25 °C; Vmax 5.067e-07 mol s^-1 g^-1, Km(Myristoyl-CoA) 7.3e-06 M, kcat 0.031 s^-1, concentration(Myristoyl-CoA) 0 to 0.0001 M, kcat/Km(Myristoyl-CoA) 4400 M^-1 s^-1
  H2O + Myristoyl-CoA => Myristic acid + Coenzyme A; rate law Michaelis-Menten; recombinant; pH 7.2, 50 °C; Vmax 1.023e-06 mol s^-1 g^-1, concentration(Myristoyl-CoA) 0 to 0.0001 M, Km(Myristoyl-CoA) 2.14e-05 M, kcat/Km(Myristoyl-CoA) 2900 M^-1 s^-1, kcat 0.062 s^-1
  Myristoyl-CoA + H2O => Myristic acid + Coenzyme A; inhibited by Phosphatidylcholine; rate law Michaelis-Menten; recombinant; pH 7.2, 37 °C; Km(Myristoyl-CoA) 2.28e-05 M, kcat 0.033 s^-1, kcat/Km(Myristoyl-CoA) 1400 M^-1 s^-1, concentration(Phosphatidylcholine) 0.004 M, Vmax 5.367e-07 mol s^-1 g^-1, concentration(Myristoyl-CoA) 0 to 0.0001 M
Mus musculus: Thiolester hydrolases (EC 3.1.2), Acot13 (Q9CQR4), Pctp (P53808), Acot13 (Q9CQR4). Source: Thioesterase superfamily member 2 (Them2)/acyl-CoA thioesterase 13 (Acot13): a homotetrameric hotdog fold thioesterase with selectivity for long-chain fatty acyl-CoAs (PMID 19405909).
  H2O + Myristoyl-CoA => Myristic acid + Coenzyme A; rate law Michaelis-Menten; recombinant; pH 7.2, 37 °C; concentration(Myristoyl-CoA) 0 to 0.0001 M, kcat/Km(Myristoyl-CoA) 6500 M^-1 s^-1, Km(Myristoyl-CoA) 1.06e-05 M, kcat 0.069 s^-1, Vmax 1.135e-06 mol s^-1 g^-1
  Myristoyl-CoA + H2O => Myristic acid + Coenzyme A; rate law Michaelis-Menten; recombinant; pH 7.2, 37 °C; kcat/Km(Myristoyl-CoA) 6300 M^-1 s^-1, concentration(Myristoyl-CoA) 0 to 0.0001 M, Vmax 1.41e-06 mol s^-1 g^-1, kcat 0.086 s^-1, Km(Myristoyl-CoA) 1.36e-05 M
Mus musculus: palmitoyl-CoA hydrolase (EC 3.1.2.2), Acot1 (O55137). Source: The peroxisome proliferator-induced cytosolic type I acyl-CoA thioesterase (CTE-I) is a serine-histidine-aspartic acid alpha /beta hydrolase (PMID 11694534).
  H2O + Myristoyl-CoA => Coenzyme A + Myristic acid; tissue liver; recombinant; Km(Myristoyl-CoA) 3.5e-06 M, concentration(Myristoyl-CoA) 0 to 1e-05 M, Vmax 2.8e-05 mol s^-1 g^-1
Mus musculus: palmitoyl-CoA hydrolase (EC 3.1.2.2), Acot5 (Q6Q2Z6). Source: Molecular cloning and characterization of two mouse peroxisome proliferator-activated receptor alpha (PPARalpha)-regulated peroxisomal acyl-CoA thioesterases (PMID 15007068).
  H2O + Myristoyl-CoA => Coenzyme A + Myristic acid; tissue liver; recombinant; pH 7.4; Km(Myristoyl-CoA) 5.6e-06 M, Vmax 1.383e-05 mol s^-1 g^-1, concentration(Myristoyl-CoA) 0 to 2.5e-05 M
Mus musculus: palmitoyl-CoA hydrolase (EC 3.1.2.2), Acot3 (Q9QYR7). Source: Molecular cloning and characterization of two mouse peroxisome proliferator-activated receptor alpha (PPARalpha)-regulated peroxisomal acyl-CoA thioesterases (PMID 15007068).
  Myristoyl-CoA + H2O => Myristic acid + Coenzyme A; tissue liver; recombinant; pH 7.4; Vmax 2.667e-05 mol s^-1 g^-1, concentration(Myristoyl-CoA) 0 to 2.5e-05 M, Km(Myristoyl-CoA) 3.8e-06 M
Rhodotorula aurantiaca: palmitoyl-CoA hydrolase (EC 3.1.2.2). Source: Influence of moderate temperatures on myristoyl-CoA metabolism and acyl-CoA thioesterase activity in the psychrophilic antarctic yeast Rhodotorula aurantiaca (PMID 11279019).
  Myristoyl-CoA + H2O => Coenzyme A + Myristic acid; rate law Michaelis-Menten; pH 7.2, 25 °C; concentration(Myristoyl-CoA) 1e-05 to 0.00015 M, kcat/Km(Myristoyl-CoA) 1e+07 M^-1 s^-1, Km(Myristoyl-CoA) 1.8e-05 ± 2e-06 M, kcat 183 ± 16 s^-1
  H2O + Myristoyl-CoA => Coenzyme A + Myristic acid; rate law Michaelis-Menten; pH 7.2, 5 °C; concentration(Myristoyl-CoA) 1e-05 to 0.00015 M, Km(Myristoyl-CoA) 4e-07 M
  H2O + Myristoyl-CoA => Coenzyme A + Myristic acid; rate law Michaelis-Menten; pH 7.2, 20 °C; Km(Myristoyl-CoA) 2.36e-05 M, concentration(Myristoyl-CoA) 1e-05 to 0.00015 M